Pathway: ubiquinone biosynthesis
Organism: Saccharomyces cerevisiae (strain ATCC 204508 / S288c) (Baker's yeast)

Class: Cofactor biosynthesis

Member: 5-demethoxyubiquinone hydroxylase, mitochondrial, gene CAT5 (YOR125C), UniProt P41735, EC 1.14.99.60, 1.14.13.253
  a 5-methoxy-2-methyl-3-(all-trans-polyprenyl)benzene-1,4-diol + AH2 + O2 = a 3-demethylubiquinol + A + H2O [RHEA:50908] PMID:19002377, PMID:23940037
  a 5-methoxy-2-methyl-3-(all-trans-polyprenyl)benzoquinone + NADH + O2 => a 3-demethylubiquinone + NAD(+) + H2O [RHEA:81211]
  Cofactors: Fe cation
  Regulation: Dephosphorylation by PTC7 leads to activation.
  Location: Mitochondrion inner membrane; Peripheral membrane protein; Matrix side
  Function: Catalyzes the hydroxylation of 2-hexaprenyl-3-methyl-6-methoxy-1,4-benzoquinol (DMQH2) during ubiquinone biosynthesis (PubMed:16624818, PubMed:23940037, PubMed:8621692, PubMed:9452453). Also catalyzes the hydroxylation of the 5-methoxy-2-methyl-3-(all-trans-polyprenyl)benzoquinone at the C6 position and participates in the biosynthesis of ubiquinone (By similarity). Also has a structural role in the COQ enzyme complex, stabilizing COQ3 and COQ4 polypeptides (PubMed:16624818).
  Evidence for the pathway: curator inference (PMID:8621692)
Member: Hexaprenyl pyrophosphate synthase, mitochondrial, gene COQ1 (YBR003W), UniProt P18900, EC 2.5.1.-
  Cofactors: Mg(2+)
  Location: Mitochondrion inner membrane; Peripheral membrane protein; Matrix side
  Function: Assembly of polyisoprenoid side chains. The polyprenyl synthase of coenzyme Q biosynthesis catalyzes the formation from isopentenyl diphosphate of all trans-polyprenyl pyrophosphates generally ranging in length of between 6 and 10 isoprene units depending on the species.
Member: MIOREX complex component 2, gene COQ11 (YLR290C), UniProt Q05892
  Location: Mitochondrion
  Function: Component of MIOREX complexes, large expressome-like assemblies of ribosomes with factors involved in all the steps of post-transcriptional gene expression (PubMed:25683707). Component of a multi-subunit COQ enzyme complex required for coenzyme Q biosynthesis (PubMed:25631044).
  Evidence for the pathway: curator inference (PMID:25631044)
Member: 4-hydroxybenzoate polyprenyltransferase, mitochondrial, gene COQ2 (YNR041C), UniProt P32378, EC 2.5.1.39
  an all-trans-polyprenyl diphosphate + 4-hydroxybenzoate = a 4-hydroxy-3-(all-trans-polyprenyl)benzoate + diphosphate [RHEA:44504] PMID:1740455
  Cofactors: Mg(2+)
  Location: Mitochondrion inner membrane; Multi-pass membrane protein; Matrix side
  Function: Catalyzes the prenylation of para-hydroxybenzoate (PHB) with an all-trans polyprenyl group. Mediates the second step in the final reaction sequence of coenzyme Q (CoQ) biosynthesis, which is the condensation of the polyisoprenoid side chain with PHB, generating the first membrane-bound Q intermediate.
  Evidence for the pathway: curator inference (PMID:1740455)
Member: Ubiquinone biosynthesis O-methyltransferase, mitochondrial, gene COQ3 (YOL096C), UniProt P27680, EC 2.1.1.64, 2.1.1.-, 2.1.1.114
  3,4-dihydroxy-5-(all-trans-hexaprenyl)benzoate + S-adenosyl-L-methionine = 4-hydroxy-3-methoxy-5-(all-trans-hexaprenyl)benzoate + S-adenosyl-L-homocysteine + H(+) [RHEA:14121] PMID:10419476
  a 3-demethylubiquinone + S-adenosyl-L-methionine = a ubiquinone + S-adenosyl-L-homocysteine [RHEA:81215]
  3-demethylubiquinol-6 + S-adenosyl-L-methionine = ubiquinol-6 + S-adenosyl-L-homocysteine + H(+) [RHEA:44400] PMID:10419476
  Cofactors: Mg(2+)
  Regulation: Regulated in response to catabolite repression.
  Location: Mitochondrion inner membrane; Peripheral membrane protein; Matrix side
  Evidence for the pathway: curator inference (PMID:10419476)
Member: Ubiquinone biosynthesis protein COQ4, mitochondrial, gene COQ4 (YDR204W), UniProt O13525, EC 4.1.1.130
  4-hydroxy-3-methoxy-5-(all-trans-hexaprenyl)benzoate + H(+) = 2-methoxy-6-(all-trans-hexaprenyl)phenol + CO2 [RHEA:44768]
  Cofactors: Zn(2+)
  Location: Mitochondrion inner membrane; Peripheral membrane protein; Matrix side
  Evidence for the pathway: experimental (PMID:15548532, PMID:17391640, PMID:19022396)
Member: 2-methoxy-6-polyprenyl-1,4-benzoquinol methylase, mitochondrial, gene COQ5 (YML110C), UniProt P49017, EC 2.1.1.201
  2-methoxy-6-(all-trans-hexaprenyl)benzene-1,4-diol + S-adenosyl-L-methionine = 5-methoxy-2-methyl-3-(all-trans-hexaprenyl)benzene-1,4-diol + S-adenosyl-L-homocysteine + H(+) [RHEA:44752] PMID:14701817, PMID:9083049
  Location: Mitochondrion inner membrane; Peripheral membrane protein; Matrix side
  Evidence for the pathway: curator inference (PMID:9083048, PMID:9083049)
Member: Ubiquinone biosynthesis monooxygenase COQ6, mitochondrial, gene COQ6 (YGR255C), UniProt P53318, EC 1.14.15.45, 1.14.15.46, 3.5.-.-
  4-hydroxy-3-(all-trans-hexaprenyl)benzoate + 2 reduced [2Fe-2S]-[ferredoxin] + O2 + 2 H(+) = 3,4-dihydroxy-5-(all-trans-hexaprenyl)benzoate + 2 oxidized [2Fe-2S]-[ferredoxin] + H2O [RHEA:20361] PMID:21944752
  2-methoxy-6-(all-trans-hexaprenyl)phenol + 2 reduced [2Fe-2S]-[ferredoxin] + O2 + 2 H(+) = 2-methoxy-6-(all-trans-hexaprenyl)benzene-1,4-diol + 2 oxidized [2Fe-2S]-[ferredoxin] + H2O [RHEA:81279]
  4-amino-3-(all-trans-hexaprenyl)benzoate + 2 reduced [2Fe-2S]-[ferredoxin] + O2 + 2 H(+) = 4-amino-5-hydroxy-3-(all-trans-hexaprenyl)benzoate + 2 oxidized [2Fe-2S]-[ferredoxin] + H2O [RHEA:58392] PMID:26260787
  4-amino-5-hydroxy-3-(all-trans-hexaprenyl)benzoate + 4 reduced [2Fe-2S]-[ferredoxin] + O2 + 5 H(+) = 3,4-dihydroxy-5-(all-trans-hexaprenyl)benzoate + 4 oxidized [2Fe-2S]-[ferredoxin] + NH4(+) + H2O [RHEA:58396] PMID:26260787
  Cofactors: FAD
  Location: Mitochondrion inner membrane; Peripheral membrane protein; Matrix side
  Evidence for the pathway: curator inference (PMID:12721307, PMID:21944752)
Member: Atypical kinase COQ8, mitochondrial, gene COQ8 (YGL119W), UniProt P27697, EC 2.7.-.-
  Location: Mitochondrion inner membrane; Peripheral membrane protein; Matrix side
  Function: Atypical kinase involved in the biosynthesis of coenzyme Q, also named ubiquinone, an essential lipid-soluble electron transporter for aerobic cellular respiration (PubMed:27499294). Its substrate specificity is still unclear: may act as a protein kinase that mediates phosphorylation of COQ3, COQ5 and/or COQ7 (PubMed:11279158, PubMed:15063807, PubMed:1648478, PubMed:18801050, PubMed:19002377, PubMed:21296186, PubMed:25498144, PubMed:9210471, PubMed:9266513). According to other reports, acts as a small molecule kinase, possibly a lipid kinase that phosphorylates a prenyl lipid in the ubiquinone biosynthesis pathway, as suggested by its ability to bind coenzyme Q lipid intermediates (By similarity).
  Evidence for the pathway: experimental (PMID:25498144)
Member: Ubiquinone biosynthesis protein COQ9, mitochondrial, gene COQ9 (YLR201C), UniProt Q05779
  Location: Mitochondrion inner membrane; Peripheral membrane protein; Matrix side
  Function: Membrane-associated protein that warps the membrane surface to access and bind aromatic isoprenes with high specificity, including ubiquinone (CoQ) isoprene intermediates and presents them directly to COQ7, therefore facilitating the COQ7-mediated hydroxylase step (By similarity). Participates in the biosynthesis of coenzyme Q, also named ubiquinone, an essential lipid-soluble electron transporter for aerobic cellular respiration (PubMed:16027161, PubMed:25339443).
  Evidence for the pathway: experimental (PMID:25339443)
